Endosome maturation

Organism: Plasmodium falciparum 3D7
Source: Malaria Parasite Metabolic Pathways (MPMP)

Category: Physiology > Intracellular traffic

Proteins in the map:
- CCZ1: PF3D7_1107200 (mic1 domain-containing protein, putative)
- GDI: PF3D7_1038100 (GDP dissociation inhibitor, putative); PF3D7_1242800 (rab specific GDP dissociation inhibitor)
- lmbr1: PF3D7_1338000 (lmbr1 domain-containing protein, putative)
- Mon1: PF3D7_1352800 (vacuolar fusion protein MON1, putative)
- phosphatidylinositol 3-kinase (EC 2.7.1.137): PF3D7_0311300 (phosphatidylinositol 3- and 4-kinase, putative); PF3D7_0515300
- Rab5 (EC 3.6.5.2): PF3D7_0106800 (ras-related protein Rab-5C); PF3D7_0211200 (ras-related protein Rab-5A); PF3D7_1310600 (ras-related protein Rab-5B secretory complex protein 61 alpha)
- Rab7 (EC 3.6.5.2): PF3D7_0903200 (ras-related protein RAB7)
- Rabaptin: PF3D7_0203000 (repetitive organellar protein, putative)
- Rabex5: PF3D7_0815800 (vacuolar protein sorting-associated protein 9, putative)
- Regulator of MON1-CCZ1 complex: PF3D7_1226400
- VPS9: PF3D7_0815800 (vacuolar protein sorting-associated protein 9, putative)
- Yip1: PF3D7_1472100 (protein transport protein YIP1, putative)
